pyruvate kinase

Organism: Saccharomyces cerevisiae S288C

Subunits:
pyruvate kinase I (PYK1, UniProt P00549), EC 2.7.1.40
Pyruvate kinase 2 (PYK2, UniProt P52489), EC 2.7.1.40. May be used by cells under conditions in which the level of glycolytic flux is very low.

Reactions catalysed:
Adenosine triphosphate + Pyruvic acid <=> Adenosine diphosphate + Phosphoenolpyruvic acid